Complex: ACHE (A4)-COLQ complex
Organism: Bos taurus
Source: CORUM 5.0

Subunits:
- ACHE
- COLQ